MNXR161055: Phospholipid: diacylglycerol acyltransferase (22:6(4Z,7Z,10Z,13Z,16Z,19Z)/20:5(5Z,8Z,11Z,14Z,17Z)/20:4(5Z,8Z,11Z,14Z))

Reaction: 1,2-Diacyl-sn-glycerol(22:6(4Z,7Z,10Z,13Z,16Z,19Z)/20:5(5Z,8Z,11Z,14Z,17Z)) + Phosphatidylcholine(18:0/20:4(5Z,8Z,11Z,14Z)) = 1-18:0-2-lysophosphatidylcholine + Triacylglycerol (22:6(4Z,7Z,10Z,13Z,16Z,19Z)/20:5(5Z,8Z,11Z,14Z,17Z)/20:4(5Z,8Z,11Z,14Z))
Not balanced or not checked.
Compounds:
- 1,2-Diacyl-sn-glycerol(22:6(4Z,7Z,10Z,13Z,16Z,19Z)/20:5(5Z,8Z,11Z,14Z,17Z)) (MNXM1091585; biggM:12dgr226n3205n3)
- Phosphatidylcholine(18:0/20:4(5Z,8Z,11Z,14Z)) (MNXM1093758; biggM:pc180204n6)
- 1-18:0-2-lysophosphatidylcholine (MNXM1091651; biggM:1agpc180)
- Triacylglycerol (22:6(4Z,7Z,10Z,13Z,16Z,19Z)/20:5(5Z,8Z,11Z,14Z,17Z)/20:4(5Z,8Z,11Z,14Z)) (MNXM1094235; biggM:tag226n3205n3204n6)

The same reaction in each source database:
- BiGG PLDAGAT_DHA_EPA_ARA_PC_4_c (Phospholipid: diacylglycerol acyltransferase (22:6(4Z,7Z,10Z,13Z,16Z,19Z)/20:5(5Z,8Z,11Z,14Z,17Z)/20:4(5Z,8Z,11Z,14Z))): 1-18:0-2-lysophosphatidylcholine + Triacylglycerol (22:6(4Z,7Z,10Z,13Z,16Z,19Z)/20:5(5Z,8Z,11Z,14Z,17Z)/20:4(5Z,8Z,11Z,14Z)) = 1,2-Diacyl-sn-glycerol(22:6(4Z,7Z,10Z,13Z,16Z,19Z)/20:5(5Z,8Z,11Z,14Z,17Z)) + Phosphatidylcholine(18:0/20:4(5Z,8Z,11Z,14Z))
